Pathway: 2-deoxy-D-ribose 1-phosphate degradation
Organism: Lachnospira eligens (strain ATCC 27750 / DSM 3376 / VPI C15-48 / C15-B4) (Eubacterium eligens)

Class: Carbohydrate degradation

Sub-pathway: D-glyceraldehyde 3-phosphate and acetaldehyde from 2-deoxy-alpha-D-ribose 1-phosphate
Step 2 of 2: Deoxyribose-phosphate aldolase, gene deoC (EUBELI_00496), UniProt C4Z3P0, EC 4.1.2.4
  2-deoxy-D-ribose 5-phosphate = D-glyceraldehyde 3-phosphate + acetaldehyde [RHEA:12821]
  Location: Cytoplasm
  Function: Catalyzes a reversible aldol reaction between acetaldehyde and D-glyceraldehyde 3-phosphate to generate 2-deoxy-D-ribose 5-phosphate.
  Evidence for the pathway: by sequence model
